S1PR5
Organism: Homo sapiens
Identifier: Q9H228
Protein name: Sphingosine 1-phosphate receptor 5

Regulation collected from pathway and interaction resources:
1. GNAI2 (Guanine nucleotide-binding protein G(i) subunit alpha-2) acts on S1PR5 [CellTalkDB, EMBRACE, Fantom5, STRING, Wang, iTALK; PMID 32196115]
2. 5283560 acts on S1PR5 [Guide2Pharma; PMID 11705398, 11967257, 14732717, 17114004]
3. Binding partners, no direction known: GNAO1 [HPRD, SPIKE, Wang; PMID 11069896, 16189514]

Intercellular roles and location: cell surface, extracellular, intracellular, plasma membrane, plasma membrane transmembrane, receptor, transmembrane